Pathway figure: Lymphoma immune evasion mechanisms
Paper: Hide or defend, the two strategies of lymphoma immune evasion: potential implications for immunotherapy. Marie de Charette, et al. Haematologica. 2018 Aug;103(8):1256-1268. PMC6068015, F1
Candidate Homo sapiens genes, from OCR of the figure and alias matching: CD2, FAS, CD58, CD28, CD80, CD86, LAG3, HLA-G, CD47, WM2, SIRPA, CCR4
Candidate Mus musculus genes, from OCR of the figure and alias matching: Cd2, Fas, ag, Cd28, Cd80, Cd86, Cd47, Sirpa, Ccr4, Tcl1

Caption: Lymphoma immune evasion mechanisms. (Top left panel) “Hide”. Tumor cells may become “invisible” to the immune system by down-regulating MHC, co-stimulatory (CD80 and CD86) and/or adhesion (CD54) molecules. Downregulation of CD58 allows tumor cells to escape killing by natural killer (NK) cells, which are activated by self-missing signal (loss of MHC-I). (Right panel) “Defend”. Tumor cells are seen by the immune system but avoid destruction through resistance to apoptosis signals and/or expression of inhibitory receptors. Tumor cells may resist apoptosis by different means: loss of FAS and/or TRAIL receptors (extrinsic pathway), hyperexpression of anti-apoptotic molecules such as BCL-2 (intrinsic pathway) or PI9 (Granzyme pathway). T cells can be inhibited by inhibitory ligands which are expressed by lymphoma cells or cells from their microenvironment such as PD-L1 or PD-L2/PD-1, LAG-3/MHC-II, CTLA-4/CD80 or CD86 and HLA-G/ILT. CD47 sends a “don’t eat me” signal to macrophages and DCs by interacting with its ligand SIRPa. Tumor cells may also express FAS-L to induce death of immune cells. Some molecules expressed by lymphoma cells may have dual roles: expression of MHC-II allows antigen presentation but also binds to the inhibitory receptor LAG-3; CD80 and CD86 stimulate T cells through CD28 but may also inhibit T cells through CTLA-4. (Bottom left panel) Immunosuppressive microenvironment. The tumor cells interact with their microenvironment to contribute to lymphoma immune evasion. IL-10 is a potent immunosuppressive cytokine that inhibits priming by dendritic cells (DC), promotes Th2 and Treg differentiation and M2 macrophages; TGF-β induces exhausted phenotype of CTL and Treg differentiation; IDO suppresses cytotoxic T lymphocyte (CTL) and NK immune response through degradation of tryptophan and production of kynurenine. Trp: tryptophan; Kyn: kynurenine; Gal: galectin; Ag: antigen.
